NFYB: innate immunity interactions
Curated in InnateDB. Organism: Homo sapiens.

- CCNB1 physically interacts with NFYB (physical interaction; CCNB1 as promoter; CCNB1 dna). chromatin immunoprecipitation assays, neuroblast, neuroblastoma cell line, PMID 17036321
- GUCY1B3 interacts with NFYB (physical association; GUCY1B3 dna). affinity chromatography technology, neuroblastoma cell line, PMID 14504408
- HBA1 interacts with NFYB (physical association; HBA1 dna). electrophoretic mobility supershift assay, lymphocyte, chronic myeloid leukemia cell line, PMID 9642249
- HBZ interacts with NFYB (physical association; HBZ dna). electrophoretic mobility supershift assay, lymphocyte, chronic myeloid leukemia cell line, PMID 9642249
- NFYB interacts with COL11A1 (physical association; COL11A1 dna). electrophoretic mobility supershift assay, epithelial cell, rhabdomyosarcoma cell line, PMID 12805369
- NFYB interacts with HSPA1A (physical association; HSPA1A dna). chromatin immunoprecipitation assay, epithelial cell, cervical cancer cell line, PMID 11306579
- NFYB interacts with PSMD10 (physical association; PSMD10 dna). chromatin immunoprecipitation assay, hepatoma cell line, PMID 25294684
- TGFBR2 interacts with NFYB (physical association). electrophoretic mobility shift assay, epithelial cell, breast adenocarcinoma cell line, PMID 11744689